4-(5-(4-chlorophenyl)-3-(trifluoromethyl)-1H-pyrazol-1-yl)benzenesulfonamide
Mus musculus, Comparative Toxicogenomics Database, MeSH C119130

4-(5-(4-chlorophenyl)-3-(trifluoromethyl)-1H-pyrazol-1-yl)benzenesulfonamide affects the expression of mRNA:
- Ccl2 (PMID 17766677)

4-(5-(4-chlorophenyl)-3-(trifluoromethyl)-1H-pyrazol-1-yl)benzenesulfonamide results in increased expression of mRNA:
- Il6 (PMID 17766677)

4-(5-(4-chlorophenyl)-3-(trifluoromethyl)-1H-pyrazol-1-yl)benzenesulfonamide results in decreased activity of protein:
- Ptgs2 (PMID 17766677)

Interactions in context:
- ALOX5 protein affects the reaction [4-(5-(4-chlorophenyl)-3-(trifluoromethyl)-1H-pyrazol-1-yl)benzenesulfonamide affects the expression of CCL2 mRNA] (PMID 17766677)
- [2,3,5-trimethyl-6-(12-hydroxy-5,10-dodecadiynyl)-1,4-benzoquinone co-treated with 4-(5-(4-chlorophenyl)-3-(trifluoromethyl)-1H-pyrazol-1-yl)benzenesulfonamide] results in decreased expression of IL6 mRNA (PMID 17766677)

Effects on cell and tissue processes:
- 4-(5-(4-chlorophenyl)-3-(trifluoromethyl)-1H-pyrazol-1-yl)benzenesulfonamide results in increased apoptotic process, in Kidney Medulla, Cells (PMID 20335659)
- Hydrogen Peroxide promotes the reaction [4-(5-(4-chlorophenyl)-3-(trifluoromethyl)-1H-pyrazol-1-yl)benzenesulfonamide results in increased apoptotic process], in Kidney Medulla, Cells (PMID 20335659)
- 4-(5-(4-chlorophenyl)-3-(trifluoromethyl)-1H-pyrazol-1-yl)benzenesulfonamide results in increased response to oxidative stress, in Kidney Medulla, Cells (PMID 20335659)
- Hydrogen Peroxide promotes the reaction [4-(5-(4-chlorophenyl)-3-(trifluoromethyl)-1H-pyrazol-1-yl)benzenesulfonamide results in increased response to oxidative stress], in Kidney Medulla, Cells (PMID 20335659)
